A lipid-related gene of Arabidopsis thaliana (LIPID MAPS Proteome Database).

GO function: hydrolase activity (IEA)
GO process: lipid metabolic process (IEA)
Domains: Alpha/Beta hydrolase fold; Fungal lipase-like domain

Together, these records describe AT1G05790, lipase class 3 family protein (Arabidopsis thaliana).